TIPARP
Organism: Homo sapiens
Identifier: Q7Z3E1
Protein name: Protein mono-ADP-ribosyltransferase TIPARP

Regulation collected from pathway and interaction resources:
- ATM (Serine-protein kinase ATM) acts on TIPARP [HPRD, PhosphoPoint; PMID 11238919]
- AR (Androgen receptor) regulates transcription of TIPARP [HTRIdb; PMID 20610535]
- FOXP3 (Forkhead box protein P3) regulates transcription of TIPARP [HTRIdb; PMID 20554955]
- Binding partners, no direction known: XRN2 [HPRD, SPIKE; PMID 15231747, 17145710]

Intercellular roles and location: intracellular